14-deacetyl astellolide A biosynthetic gene cluster (FunBGCs FBGC00393)

Organism: Aspergillus oryzae RIB40
Core enzymes: NRPS, TC (AstC)

Genes, in cluster order
- astA (AO090026000585; XP_001822015.1): nonribosomal peptide synthetase AstA
- astB (AO090026000584; XP_001822014.3): cytochrome P450 monooxygenase AstB
- astC (AO090026000582; XP_023091084.1): HAD-like terpene cyclase AstC
- astD (AO090026000581; XP_001822012.3): cytochrome P450 monooxygenase AstD
- astE (AO090026000580; XP_001822011.1): short-chain dehydrogenase/reductase AstE
- astF (AO090026000579; XP_001822010.3): cytochrome P450 monooxygenase AstF
- astG (AO090026000578; XP_023091083.1): acetyltransferase AstG
- astH (AO090026000577; XP_001822008.1): major facilitator superfamily transporter AstH
- astI (AO090026000576; XP_001822007.1): phosphatase AstI
- astJ (AO090026000575; XP_023091082.1): cytochrome P450 monooxygenase AstJ
- astK: phosphatase AstK

References: PMID 27628599, doi:10.1038/srep32865